13-desmethylspirolide C
organism not stated, Comparative Toxicogenomics Database, MeSH C517170

13-desmethylspirolide C results in increased expression of mRNA:
- CYP1A2 (PMID 30825503)
